Comparative performance and translational pathway for renewable versus conventional nanomaterials in pharmaceutical development
Renewable Feedstock Nanocarriers for Drug Delivery: Evidence Mapping and Translational Readiness. Renato Sonchini Gonçalves, et al. Pharmaceutics. 2026 Apr;18(4). PMC13118287, F4

Comparative performance and translational pathway for renewable versus conventional nanomaterials in pharmaceutical development. (A) Comparative performance map summarizing typical trade-offs between renewable and conventional platforms across carbon footprint, batch consistency, biodegradability, functional tunability, and scale-up maturity. (B) Translational pipeline from biomass sourcing to clinical implementation, highlighting the main unit operations (biomass sourcing, fractionation/purification, green conversion, nanoformulation, characterization/stability, and GMP scale-up/clinical translation) and the cross-cutting enablers required throughout development, including lifecycle assessment (LCA), EHS/toxicology risk assessment, quality-by-design (QbD), and regulatory alignment (CMC/GLP/GMP)
